Pathway figure: Design, synthesis, and structural elucidation of novel NmeNANAS inhibitors for the treatment of meningococcal infection
Paper: Design, synthesis, and structural elucidation of novel NmeNANAS inhibitors for the treatment of meningococcal infection. Osama I. Alwassil, et al. PLoS One. 2019;14(10):e0223413. PMC6795526, F1

Caption: The bacterial pathway is in blue, whereas the mammalian pathway is in black.
